# EN2 (engrailed homeobox 2)

Organism: Homo sapiens
Source: OmniPath curated transcription factor targets

Targets, with the resources that list them (1):
- FGF8 (fibroblast growth factor 8): CollecTRI, ExTRI, SIGNOR; PMID 10026229, 11124114
